CDKN2A (cyclin-dependent kinase inhibitor 2A (melanoma, p16, inhibits CDK4))
Signalling relations curated in SPIKE. Organism: Homo sapiens.

Member of: CDK4/p16INK4a* (complex); ARF-NPM (complex); ARF-MDM2 (complex); CDKN2s (family)
Upstream: E2F4 activates (+) CDKN2A by transcription regulation. CDTYPE:UNKNOWN_TRANSITION
CELLDESIGNER_TYPE: TRANSCRIPTIONGenerated from Curie catalysis cre1145 and reaction (re1145) [Calzone 2008, PMID 18319725]
Upstream: DAPK1 activates (+) CDKN2A by indirect [Raveh 2001, PMID 11146619]
Upstream: E2F3 activates (+) CDKN2A by transcription regulation. Generated from Curie catalysis cre1077 and reaction (re1077)

CDKN2A- locus encodes 2 diff proteins: p14ARF, p16INK4 [Parisi T 2002, PMID 11883935] [Calzone 2008, PMID 18319725]
Upstream: E2F2 activates (+) CDKN2A by transcription regulation. Generated from Curie catalysis cre1042 and reaction ()
CDKN2A- locus encodes 2 diff proteins: p14ARF, p16INK4 [Parisi T 2002, PMID 11883935] [Calzone 2008, PMID 18319725]
Upstream: E2F3 inhibits (-) CDKN2A by transcription regulation. Generated from Curie catalysis cre1078 and reaction (re1078) [Calzone 2008, PMID 18319725]
Upstream: E2F1 activates (+) CDKN2A by transcription regulation. Generated from Curie catalysis cre969 and reaction ()

CDKN2A- locus encodes 2 diff proteins: p14ARF, p16INK4 [Parisi T 2002, PMID 11883935] [Calzone 2008, PMID 18319725]
Upstream: AP-1_I regulates (effect not stated) CDKN2A by transcription regulation [Ameyar-Zazoua 2005, PMID 15688012]
Upstream: BMI1 activates (+) CDKN2A by transcription regulation [Liu 2009, PMID 19404261]
Upstream: E2F1-3 activates (+) CDKN2A by transcription regulation [Kel AE 2001, PMID 11491305] [del Arroyo 2007, PMID 17912037]
Upstream: SMAD3-FOXOs activates (+) CDKN2A by transcription regulation [van der Vos 2008, PMID 18391971]
Upstream: PSMC3 activates (+) CDKN2A by physical interaction. ARF !! [Pollice 2008, PMID 18805416]
Upstream: PSME3 inhibits (-) CDKN2A by physical interaction. both of p16 9CDKN2A) and p19 (ARF) !!

Leading to its proteasomal degradation [Pollice 2008, PMID 18805416]
Upstream: NPM1 inhibits (-) CDKN2A by physical interaction. ARF !! The overexpression of NPM stabilizes ARF,but  it can antagonize p53 induction; conversely, the knockdown of NPM, although accelerating ARF turnover, seems to increase the association of ARF with MDM2 [Kuo 2004, PMID 15289458] [Sherr 2006, PMID 16915296]
Upstream: NPM1 activates (+) CDKN2A by physical interaction. ARF !! NPM stabilizes ARF against turnover by the proteosomme. [Sherr 2006, PMID 16915296]
Upstream: EZH2 inhibits (-) CDKN2A by transcription regulation [Chi 2010, PMID 20574448]
Upstream: ETS2 activates (+) CDKN2A by transcription regulation [Ohtani 2001, PMID 11234019]
Upstream: MYC activates (+) CDKN2A by transcription regulation [Cory S 2002, PMID 12209154]
Upstream: TWIST1 regulates (effect not stated) CDKN2A by transcription regulation [Kwok 2007, PMID 17690110]
Upstream: MIR125B1 inhibits (-) CDKN2A by mrna stability [Pogue 2010, PMID 20347935]
Upstream: Ras GTPases activates (+) CDKN2A by transcription regulation. P14 ARF [Cory S 2002, PMID 12209154]
Downstream: CDKN2A inhibits (-) BCL2L1 by physical interaction [Pimkina 2009, PMID 19049976]
Downstream: CDKN2A inhibits (-) E2F1. p14ARF induce the degradation of E2F1, E2F2 and E2F3 via the proteasomePMID: 11274364 Generated from Curie catalysis re276_c_s428 and reaction () [Pollice 2008, PMID 18805416] [Calzone 2008, PMID 18319725] [Martelli 2001, PMID 11274364]
Downstream: CDKN2A inhibits (-) MYC by physical interaction. ARF!! [Sherr 2006, PMID 16915296]
Downstream: CDKN2A inhibits (-) CycD-Cdk4 by physical interaction [Hipfner 2004, PMID 15459661]
Downstream: CDKN2A inhibits (-) KAT5 by physical interaction. ARF !! [Sherr 2006, PMID 16915296]
Downstream: CDKN2A inhibits (-) HUWE1 by physical interaction. ARF !! [Sherr 2006, PMID 16915296]
Downstream: CDKN2A inhibits (-) CDK6 by physical interaction [Sherr 2006, PMID 16915296]
Downstream: CDKN2A inhibits (-) MDM2 by physical interaction. ARF is a protein product of the cdkn2a locus: its ability to bind mdm2 resulted in control of tp53 [Cory S 2002, PMID 12209154] [Sherr 2006, PMID 16915296]
Interacts with: PSMC3 (IP) [PMID 16713569]; PEX19 (Y2H) [PMID 11259404]; FTSJ1 (Y2H) [PMID 17145710, 17353931]; Cell cycle progress [PMID 17654117]; PML [PMID 12740913]; HLA-B (Y2H) [PMID 17145710, 17353931]; MCM10 (Y2H) [PMID 15232106, 17145710]; PPP1CC (Y2H) [PMID 17145710]; PPP1CB (Y2H) [PMID 17145710]; CDK6 (IP) [PMID 9751050, 16713569]; UBE2I (IP) [PMID 16915296]; ACTR3B (Y2H) [PMID 17145710]; VHL (Y2H) [PMID 17145710]; WRN (IP) [PMID 15355988]; ALK (Y2H) [PMID 17145710]; FOXM1 [PMID 15082532]; CDC6 (Y2H) [PMID 15232106, 17145710]; CDK4 (Y2H) [PMID 15232106, 17145710, 17353931]; ATG5 (Y2H) [PMID 17145710, 17353931]; ANGPTL4 (IP) [PMID 17353931]; MYCN [PMID 17289033]; CDC7 (Y2H) [PMID 15232106, 17145710]; EGR1 (IP) [PMID 19057511]; SUMO2 [PMID 18259216]; DAXX (Y2H) [PMID 18583933]
Interacts with: IKBKE (Y2H) [PMID 17145710, 17353931]; GMNN (Y2H) [PMID 15232106, 17145710]; EPB41 (Y2H) [PMID 17145710, 17353931]; MDM2 [PMID 9653180, 10822382, 19166854]; MCM5 (Y2H) [PMID 15232106, 17145710]; MCC (Y2H) [PMID 17145710]; MCM2 (Y2H) [PMID 15232106, 17145710]; SLC4A1 [PMID 15811326]; HAUS1 [PMID 15232106]; EIF1B (Y2H) [PMID 17145710]; HUWE1 (Y2H) [PMID 15989956, 17145710]; AURKA (Y2H) [PMID 17145710, 17353931]; CDC45 (Y2H) [PMID 15232106, 17145710]; ORC5 (Y2H) [PMID 15232106, 17145710]; ORC4 (Y2H) [PMID 15232106, 17145710]; NPM1 (IP) [PMID 16957780]